# 3-hydroxybenzoate,hydrogen-donor:oxygen oxidoreduxtase (2-hydroxylating)
KEGG reaction R01508

Equation
3-Hydroxybenzoate + Reduced acceptor + Oxygen <=> 2,3-Dihydroxybenzoate + Acceptor + H2O

Compounds
* H2O (C00001, H2O)
* Oxygen (C00007, O2)
* Acceptor (C00028)
* Reduced acceptor (C00030)
* 2,3-Dihydroxybenzoate (C00196, C7H6O4)
* 3-Hydroxybenzoate (C00587, C7H6O3)

Substrate-product pairs
* 2,3-Dihydroxybenzoate / 3-Hydroxybenzoate (RC00236)

Pathways
* Benzoate degradation (map00362)
* Microbial metabolism in diverse environments (map01120)

Enzymes
* 3-hydroxybenzoate 2-monooxygenase (EC 1.14.99.23)

Cross-references
* RHEA: 14196
